Curated chemical-gene interactions, Comparative Toxicogenomics Database
Organism: Mus musculus

Interactions in context:
- the compound inhibits the reaction [Palmitic Acid promotes the reaction [Glucose results in increased secretion of GCG protein]] (PMID 22479612)
- the compound inhibits the reaction [Palmitic Acid inhibits the reaction [Glucose results in increased secretion of INS1 protein]] (PMID 22479612)

Compound: isosteviol (MeSH C515747)
